Relations of Homo sapiens TRIM52-AS1 in Comparative Toxicogenomics Database, through Pathway Commons
Gene-to-gene relations here were derived automatically, often by joining two papers through a shared chemical. They need not mean that one gene acts on the other.

TRIM52-AS1 has its expression controlled by NOG [PMID 27188386].
TRIM52-AS1 is affected by acrylamide [PMID 32763439]; diethylstilbestrol [PMID 36621641]; dorsomorphin [PMID 27188386]; doxorubicin [PMID 29803840]; entinostat [PMID 26272509, 27188386]; valproic acid [PMID 25979313, 29154799, 37505509].